4-hydroxybenzoate biosynthesis IV (plants)

Organisms with evidence: Daucus carota, Lithospermum erythrorhizon, Solanum tuberosum
Source: MetaCyc

Identifier: PWY-6431
Synonyms: p-hydroxybenzoate biosynthesis IV
Pathway class: 4-Hydroxybenzoate Biosynthesis
Expected taxonomic range: Viridiplantae
Expected taxonomic range: Viridiplantae
References: PMID 12232327, 17658659

Summary:
General Background

4-hydroxybenzoate (p-hydroxybenzoate) is widespread in plants. It is one of the major cell wall-bound phenolic acids that play a major role in plant defense against pathogens. It has also been identified as an important dietary anti-oxidant. In addition, 4-hydroxybenzoate is a key intermediate in the biosynthesis of ubiquinone-9 and several plant secondary metabolites, such as shikonin.

There are at least two biosynthetic routes leading to 4-hydroxybenzoate that have been proposed in plants: 1) the beta-oxidation route that converts 4-coumarate to 4- hydroxybenzoate via 4-coumaroyl-CoA; and 2) the non-beta oxidative pathway that converts 4-coumarate to 4- hydroxybenzoate via 4- hydroxybenzaldehyde. In plants, 4- hydorxybenzoate has an origin from phenylalanine where 4-coumarate is an intermediate and cleavage of two carbons from the 4-coumarate side-chain is required [PMID 17658659, 12232327]. In the beta-oxidation pathway, the side-chain shortening is analogous to fatty acid β-oxidation II (peroxisome) via CoA esters. In the non-oxidative pathway, the side-chain shortening is achieved through a lyase reaction that does not require CoA as a cofactor.

About This Pathway

The existence of the non-beta oxidation pathway has been reported in a number of plant species including, but not limited to, Lithospermum erythrorhizon and Daucus carota. In carrot, the accumulation of p-hydroxybenzoate in hairy root culture was dramatically increased by methyl jasmonate (MeJA) treatment. The enzymatic activities of the first and last enzymes of the biosynthetic pathway, phenylalanine ammonia-lyase (PAL) and 4-hydroxybenzaldehyde dehydrogenase (HBD) were coordinately increased by MeJA treatment [PMID 17658659].

Reaction steps:
1. 4-coumarate + H2O => 4-hydroxybenzaldehyde + acetate (EC 3.7.1.-; RXN-8871)
   enzyme: 4-hydroxybenzaldehyde synthase, gene not recorded; activated by L-dithiothreitol
   enzyme: 4-hydrobenzaldehyde synthase, gene not recorded; inhibited by L-ascorbate
   enzyme: 4-hydrobenzaldehyde synthase [Vanilla planifolia], encoded by 4HBS
2. 4-hydroxybenzaldehyde + NAD+ + H2O => 4-hydroxybenzoate + NADH + 2 H+ (EC 1.2.1.64; HYDROXYBENZALDEHYDE-OXIDATION-NAD-RXN)
   enzyme: 4-hydroxybenzoate dehydrogenase, gene not recorded
   enzyme: 4-hydroxybenzaldehyde dehydrogenase [Saccharomyces cerevisiae], encoded by HFD1 (YMR110C); located in mitochondrial outer membrane, endosome membrane, endosome, mitochondrion
   enzyme: NAD+-4-hydroxybenzaldehyde dehydrogenase, gene not recorded
   enzyme: 4-hydroxybenzaldehyde dehydrogenase, gene not recorded

Genes (2): 4HBS, HFD1
